Organism: Alteromonadales
Source: RegPrecise 3
Regulator type: Transcription factor
Regulation mode: repressor
Genomes: Pseudoalteromonas tunicata D2 (14 genes); Alteromonadales bacterium TW-7 (12 genes); Colwellia psychrerythraea 34H (15 genes); Idiomarina loihiensis L2TR (8 genes); Idiomarina baltica OS145 (7 genes); Pseudoalteromonas haloplanktis TAC125 (15 genes); Glaciecola sp. HTCC2999 (11 genes); Alteromonas macleodii 'Deep ecotype' (10 genes); Pseudoalteromonas atlantica T6c (13 genes)
Most common sites: TACTGTATAAATTAACAGTT, AACTGGATGGATAAACAGTA, TACTGTTTTTATATACAGTT, AACTGTATATACTCACAGTT, TACTGTATGGAAAACCAGTT, ACCTGTATATACTCACAGTA

Regulated gene orthologs, most conserved first:
- recN (DNA repair protein RecN): 9 of 9 genomes (PTD2_10739, ATW7_06923, CPS_3825, IL0989, OS145_12305, PSHAa1218, GHTCC_010100008506, MADE_02270, Patl_1714)
- lexA (SOS-response repressor and protease LexA (EC 3.4.21.88)): 9 of 9 genomes (PTD2_16946, ATW7_16997, CPS_0237, IL0262, OS145_02170, PSHAa2873, GHTCC_010100008871, MADE_04014, Patl_4247)
- uvrD (ATP-dependent DNA helicase II): 9 of 9 genomes (PTD2_09564, ATW7_15466, CPS_0080, IL2551, OS145_09368, PSHAa0122, GHTCC_010100004134, MADE_00200, Patl_4079)
- recA (Recombinase A): 9 of 9 genomes (PTD2_13014, ATW7_04497, CPS_4134, IL0742, OS145_07237, PSHAa0694, GHTCC_010100000340, MADE_03079, Patl_3259)
- yebG (SOS regulon DNA damage-inducible protein): 8 of 9 genomes (PTD2_15577, ATW7_09848, CPS_4298, IL1548, PSHAa0834, GHTCC_010100001654, MADE_03780, Patl_1244)
- dinB (DNA polymerase IV (EC 2.7.7.7)): 7 of 9 genomes (PTD2_12644, ATW7_11140, CPS_1040, PSHAa2389, GHTCC_010100007177, MADE_00753, Patl_0460)
- umuD (DNA polymerase V, subunit UmuD): 6 of 9 genomes (PTD2_17880, ATW7_00530, CPS_1635, PSHAb0537, GHTCC_010100001659, Patl_2345)
- umuC (DNA polymerase V, subunit UmuC): 6 of 9 genomes (PTD2_17875, ATW7_00525, CPS_1636, PSHAb0536, GHTCC_010100001664, Patl_2344)
- topB (DNA topoisomerase III (EC 5.99.1.2)): 5 of 9 genomes (PTD2_09304, ATW7_10960, CPS_4792, PSHAa2356, Patl_0776)
- ruvB (Holliday junction DNA helicase RuvB): 5 of 9 genomes (PTD2_22607, CPS_2117, PSHAa1875, GHTCC_010100005774, Patl_2944)
- SSF52540 (hypothetical protein, P-loop containing nucleoside triphosphate hydrolase family): 4 of 9 genomes (PTD2_18455, ATW7_06613, CPS_3201, PSHAa1159)
- ruvC (Crossover junction endodeoxyribonuclease RuvC (EC 3.1.22.4)): 4 of 9 genomes (PTD2_22617, CPS_2115, PSHAa1877, MADE_01729)
- ruvA (Holliday junction DNA helicase RuvA): 4 of 9 genomes (PTD2_22612, CPS_2116, PSHAa1876, GHTCC_010100005779)
- imuA (Predicted RecA/RadA recombinase): 4 of 9 genomes (IL2568, OS145_09460, MADE_00040, Patl_0036)
- ATW7_03087 (Putative orphan protein): 3 of 9 genomes (PTD2_02786, ATW7_03087, PSHAb0389)
- dnaQ (DNA polymerase III epsilon subunit (EC 2.7.7.7)): 3 of 9 genomes (ATW7_09096, PSHAa1996, MADE_03930)
- imuB (DNA polymerase-like protein PA0670): 3 of 9 genomes (IL2567, OS145_09455, Patl_0035)
- Patl_2012 (hypothetical protein): 3 of 9 genomes (GHTCC_010100006337, MADE_01066, Patl_2012)
- dnaE2 (DNA polymerase III alpha subunit (EC 2.7.7.7)): 2 of 9 genomes (IL2566, OS145_09450)

Regulog: LexA - Alteromonadales
Biological process: SOS response
Effector: DNA damage
Regulator family: LexA
